Possible Homo sapiens genes, matched automatically to the figure's text: HMGB1, TRAF6, TLR4, MYD88

Caption: This schematic illustrates the anti-inflammatory mechanisms by which neuroactive steroids, including allopregnanolone (3α,5α-THP) and pregnenolone (Preg), modulate Toll-like receptor 4 (TLR4) signaling. Activation of TLR4 by lipopolysaccharide (LPS) and the MD2 co-receptor initiates a MyD88-dependent cascade that leads to the activation of TRAF6, TAK1, and the nuclear translocation of NF-κB, promoting the transcription of proinflammatory mediators such as MCP-1 and TNFα. High mobility group box 1 (HMGB1), a known endogenous TLR4 ligand, further amplifies the inflammatory response. Neuroactive steroids inhibit this proinflammatory signaling at multiple points. Allopregnanolone and pregnenolone interfere with the interaction between LPS and the TLR4/MD2 complex, thereby preventing MyD88 recruitment and downstream activation of the TRAF6-TAK1-NFκB axis. In parallel, allopregnanolone acting via GABA-A receptor α2 subunits induces protein kinase A (PKA) signaling, leading to increased phosphorylation of CREB (pCREB), which exerts anti-inflammatory effects by inhibiting pNFκB activity and nuclear translocation. These actions reduce transcription of proinflammatory mediators and promote nuclear sequestration of HMGB1, further dampening the inflammatory cascade. Collectively, this figure highlights the dual actions of neuroactive steroids in suppressing TLR4-driven inflammation through both receptor-level interference and modulation of intracellular signaling pathways, underscoring their therapeutic potential in neuropsychiatric and neurodegenerative disorders characterized by chronic inflammation. Modified from Balan et al (2019). Created with BioRender.com
Paper: The role of neuroactive steroids in psychiatric and neurological disorders: Neurobiology and therapeutic perspectives. Graziano Pinna, et al. Neurosci Biobehav Rev. 2025 Dec;179(NA). PMC12959350, F3
Pathway figure: Neurosteroid modulation of TLR4-mediated proinflammatory signaling
